L-tryptophan biosynthesis in Campylobacter jejuni subsp. jejuni serotype O:23/36 (strain 81-176)

Class: Amino-acid biosynthesis

Sub-pathway: L-tryptophan from chorismate
Step 4 of 5: Indole-3-glycerol phosphate synthase, gene trpC (CJJ81176_0519), UniProt A1VYK3, EC 4.1.1.48
  1-(2-carboxyphenylamino)-1-deoxy-D-ribulose 5-phosphate + H(+) = (1S,2R)-1-C-(indol-3-yl)glycerol 3-phosphate + CO2 + H2O [RHEA:23476]
  Evidence for the pathway: by sequence model
Step 5 of 5: Tryptophan synthase alpha chain, gene trpA (CJJ81176_0373), UniProt A1VY70, EC 4.2.1.20
  (1S,2R)-1-C-(indol-3-yl)glycerol 3-phosphate + L-serine = D-glyceraldehyde 3-phosphate + L-tryptophan + H2O [RHEA:10532]
  Function: The alpha subunit is responsible for the aldol cleavage of indoleglycerol phosphate to indole and glyceraldehyde 3-phosphate.
  Evidence for the pathway: by sequence model
Step 5 of 5: Tryptophan synthase beta chain, gene trpB (CJJ81176_0372), UniProt A1VY69, EC 4.2.1.20
  (1S,2R)-1-C-(indol-3-yl)glycerol 3-phosphate + L-serine = D-glyceraldehyde 3-phosphate + L-tryptophan + H2O [RHEA:10532]
  Cofactors: pyridoxal 5'-phosphate
  Evidence for the pathway: by sequence model
